Tnk2 (MGI:MGI:1858308)
Organism: Mus musculus
Type: Gene Ontology causal activity model

Annotated activities:
- Tnk2 has protein binding; input Cdc42 [PMID 16052498]
- Tnk2 has protein binding [PMID 18838382]
- Tnk2 has protein tyrosine kinase activity [GO_REF:0000008]
Other statements:
- Tnk2 (located in axon (part of CNS neuron (sensu Vertebrata); part of cerebellum)) [PMID 16052498]
- Tnk2 (located in axon (part of CNS neuron (sensu Vertebrata); part of hippocampus)) [PMID 16052498]
- Tnk2 (located in axon (part of cerebral cortex; part of CNS neuron (sensu Vertebrata))) [PMID 16052498]
- Tnk2 (located in dendrite (part of cerebellum; part of Purkinje cell)) [PMID 16052498]
- Tnk2 (located in dendrite (part of hippocampus; part of pyramidal neuron)) [PMID 16052498]
- Tnk2 (located in dendrite (part of pyramidal neuron; part of cerebral cortex)) [PMID 16052498]
- Tnk2 (located in growth cone (part of hippocampus; part of CNS neuron (sensu Vertebrata))) [PMID 16052498]
- Tnk2 (located in neuronal cell body (part of CNS neuron (sensu Vertebrata); part of cerebral cortex)) [PMID 16052498]
- Tnk2 (located in neuronal cell body (part of cerebellum; part of CNS neuron (sensu Vertebrata))) [PMID 16052498]
- Tnk2 (located in neuronal cell body (part of hippocampus; part of CNS neuron (sensu Vertebrata))) [PMID 16052498]